arginine degradation (aerobic)
Organism: Saccharomyces cerevisiae S288C
Type: Gene Ontology causal activity model

Activities in causal order:
1. pyrroline-5-carboxylate reductase activity, enabled by PRO3 [GO_REF:0000123]
   NAD(P)(+) + L-proline zwitterion => NAD(P)H + hydron + (S)-1-pyrroline-5-carboxylate [GO_REF:0000123]
   occurs in: cytosol [GO_REF:0000123]
   part of: L-arginine catabolic process [GO_REF:0000123]
   provides input for step 3 (molecular event) [GO_REF:0000123]
2. proline dehydrogenase activity, enabled by PUT1 [GO_REF:0000123]
   quinone + L-proline zwitterion => hydron + (S)-1-pyrroline-5-carboxylate + hydroquinone [GO_REF:0000123]
   occurs in: cytosol [GO_REF:0000123]
   part of: L-arginine catabolic process [GO_REF:0000123]
   provides input for step 3 (molecular event) [GO_REF:0000123]
3. 
   water + hydron + (S)-1-pyrroline-5-carboxylate => L-glutamic 5-semialdehyde zwitterion [GO_REF:0000123]
   occurs in: cytosol [GO_REF:0000123]
   part of: L-arginine catabolic process [GO_REF:0000123]
   provides input for step 6 (PUT2 L-glutamate gamma-semialdehyde dehydrogenase (NAD+) activity) [GO_REF:0000123]
4. arginase activity, enabled by CAR1 [GO_REF:0000123]
   water + L-argininium(1+) => urea + L-ornithinium(1+) [GO_REF:0000123]
   occurs in: cytosol [GO_REF:0000123]
   part of: L-arginine catabolic process [GO_REF:0000123]
   provides input for step 5 (CAR2 L-ornithine transaminase activity) [GO_REF:0000123]
5. L-ornithine transaminase activity, enabled by CAR2 [GO_REF:0000123]
   2-oxoglutarate(2-) + L-ornithinium(1+) => L-glutamate(1-) + L-glutamic 5-semialdehyde zwitterion [GO_REF:0000123]
   occurs in: cytosol [GO_REF:0000123]
   part of: L-arginine catabolic process [GO_REF:0000123]
   provides input for step 6 (PUT2 L-glutamate gamma-semialdehyde dehydrogenase (NAD+) activity) [GO_REF:0000123]
6. L-glutamate gamma-semialdehyde dehydrogenase (NAD+) activity, enabled by PUT2 [GO_REF:0000123]
   water + NAD(1-) + L-glutamic 5-semialdehyde zwitterion => hydron + L-glutamate(1-) + NADH(2-) [GO_REF:0000123]
   occurs in: cytosol [GO_REF:0000123]
   part of: L-arginine catabolic process [GO_REF:0000123]

Gene products: CAR1, CAR2, PRO3, PUT1, PUT2